Peptidoglycan recycling in Neisseria gonorrhoeae (strain ATCC 700825 / FA 1090)

Class: Cell wall biogenesis

Member: Anhydro-N-acetylmuramic acid kinase, gene anmK (NGO_1583), UniProt Q5F6H5, EC 2.7.1.170
  1,6-anhydro-N-acetyl-beta-muramate + ATP + H2O = N-acetyl-D-muramate 6-phosphate + ADP + H(+) [RHEA:24952]
  Function: Catalyzes the specific phosphorylation of 1,6-anhydro-N-acetylmuramic acid (anhMurNAc) with the simultaneous cleavage of the 1,6-anhydro ring, generating MurNAc-6-P. Is required for the utilization of anhMurNAc either imported from the medium or derived from its own cell wall murein, and thus plays a role in cell wall recycling.
  Evidence for the pathway: by sequence model
Member: Beta-hexosaminidase, gene nagZ (NGO_0135), UniProt Q5FA94, EC 3.2.1.52
  Hydrolysis of terminal non-reducing N-acetyl-D-hexosamine residues in N-acetyl-beta-D-hexosaminides.
  Location: Cytoplasm
  Function: Plays a role in peptidoglycan recycling by cleaving the terminal beta-1,4-linked N-acetylglucosamine (GlcNAc) from peptide-linked peptidoglycan fragments, giving rise to free GlcNAc, anhydro-N-acetylmuramic acid and anhydro-N-acetylmuramic acid-linked peptides.
  Evidence for the pathway: by sequence model
